MNXR135173: 5beta-Dihydrotestosterone:(acceptor) delta4-oxidoreductase

Reaction: AH2 (MNXM1102421) + testosterone (MNXM1363892) = 5beta-dihydrotestosterone (MNXM162808) + A (MNXM35)
Not balanced or not checked.
Compounds:
- AH2 (MNXM1102421; seedM:cpd11610)
- testosterone (MNXM1363892; chebi:17347), C19H28O2, charge 0, SMILES C[C@]12CC[C@H]3[C@@H](CCC4=CC(=O)CC[C@@]43C)[C@@H]1CC[C@@H]2O
- 5beta-dihydrotestosterone (MNXM162808; chebi:2150), C19H30O2, charge 0, SMILES C[C@]12CCC(=O)C[C@H]1CC[C@@H]1[C@@H]2CC[C@]2(C)[C@@H](O)CC[C@@H]12
- A (MNXM35; chebi:13193), H4*, charge 0, SMILES [H][*]([H])([H])[H]
EC numbers: 1.3.99.6 (3-oxo-5beta-steroid 4-dehydrogenase)

The same reaction in each source database:
- ModelSEED rxn06175 (5beta-Dihydrotestosterone:(acceptor) delta4-oxidoreductase): 5beta-Dihydrotestosterone + A = Testosterone + AH2
